# Pseudotevenvirus endonuclease V N-glycosylase UV repair enzyme
KEGG ortholog K27640

[Functional classification]
- KEGG Orthology (KO) > Not Included in Pathway or Brite > Unclassified: genetic information processing > Viral proteins
